MNXR206862: reaction in the MetaNetX namespace

Reaction: H(+) [side 1] + ADP [side 1] + Simvastatin-acyl-glucuronide [side 1] + phosphate [side 1] = ATP [side 1] + Simvastatin-acyl-glucuronide [side 2] + H2O [side 1]
Mass and charge balanced. Transport between compartments.
Compounds:
- H(+) (MNXM1; mnx:PROTON), H, charge 1, SMILES [H+]
- ADP (MNXM40333; chebi:456216), C10H12N5O10P2, charge -3, SMILES NC1=NC=NC2=C1N=CN2[C@@H]1O[C@H](COP(=O)([O-])OP(=O)([O-])[O-])[C@@H](O)[C@H]1O
- Simvastatin-acyl-glucuronide (MNXM744884; biggM:simvgluc), C31H48O12, charge 0, SMILES CCC(C)(C)C(=O)OC1CC(C)C=C2C=CC(C)C(CCC(O)CC(O)CC(=O)OC3OC(C(=O)O)C(O)C(O)C3O)C21
- phosphate (MNXM9; chebi:43474), HO4P, charge -2, SMILES [H]OP(=O)([O-])[O-]
- ATP (MNXM3; chebi:30616), C10H12N5O13P3, charge -4, SMILES NC1=NC=NC2=C1N=CN2[C@@H]1O[C@H](COP(=O)([O-])OP(=O)([O-])OP(=O)([O-])[O-])[C@@H](O)[C@H]1O
- H2O (WATER; mnx:WATER), H2O, charge 0, SMILES [H]O[H]

The same reaction in each source database:
- VMH SIMVGLUCabc: Water [cytosol] + ATP [cytosol] + simvastatin-acyl-glucuronide [extracellular] => h [cytosol] + ADP [cytosol] + hydrogenphosphate [cytosol] + simvastatin-acyl-glucuronide [cytosol]
